L-threonine kinase
KEGG ortholog K16651
Symbol: pduX
EC: 2.7.1.177

[Reactions catalysed]
* L-Threonine + ATP <=> L-Threonine O-3-phosphate + ADP (R06531)

[Pathways]
* Porphyrin metabolism (map00860)
* Metabolic pathways (map01100)

[Functional classification]
* Enzymes > 2. Transferases > 2.7  Transferring phosphorus-containing groups > 2.7.1  Phosphotransferases with an alcohol group as acceptor > 2.7.1.177  L-threonine kinase

[Cross-references]
* COG: COG4542

[References]
* Fan C et al. Kinetic and functional analysis of L-threonine kinase, the PduX enzyme of Salmonella enterica. J Biol Chem 284:20240-8 (2009) doi:10.1074/jbc.M109.027425
